L-isoleucine biosynthesis in Galdieria sulphuraria (Red alga)

Class: Amino-acid biosynthesis

Sub-pathway: L-isoleucine from 2-oxobutanoate
Step 1 of 4: Acetolactate synthase small subunit, gene ilvH, UniProt Q9MS98, EC 2.2.1.6
  2 pyruvate + H(+) = (2S)-2-acetolactate + CO2 [RHEA:25249]
  Location: Plastid, chloroplast
